RPL9: innate immunity interactions
Curated in InnateDB. Organism: Homo sapiens.

- RPL9 interacts with CREB1 (physical association; RPL9 dna). chromatin immunoprecipitation array, lymphocyte, chronic myeloid leukemia cell line, PMID 18160048
- RPL9 interacts with LYL1 (physical association; RPL9 dna). chromatin immunoprecipitation array, lymphocyte, chronic myeloid leukemia cell line, PMID 18160048